lipid X (P. gingivalis) (cpd46824) in ModelSEED biochemistry

formula C39H74NO12P, charge -2, mass 779.987; SMILES CCCCCCCCCCCCC[C@@H](O)CC(=O)O[C@H]1[C@H](O)[C@@H](CO)O[C@H](OP(=O)([O-])[O-])[C@@H]1NC(=O)C[C@H](O)CCCCCCCCCCCC(C)C; InChIKey OHHXDVYILVKDDY-ACUKQLQFSA-L

MetaCyc CPD-24231

Formed in:
- H2O + UDP-2-N-[(3R)-3-hydroxy-16-methylhexadecanoyl]-3-O-[(3R)-3-hydroxyhexadecanoyl]-alpha-D-glucosamine => 2 H+ + UMP + lipid X (P. gingivalis) (rxn57832)
Consumed in:
- UDP-2-N-[(3R)-3-hydroxy-15-methylhexadecanoyl]-3-O-[(3R)-3-hydroxy-13-methyltetradecanoyl]-alpha-D-glucosamine + lipid X (P. gingivalis) <=> UDP + H+ + lipid A disaccharide (P. gingivalis) (rxn59673)